Automatic matches of the figure's words to Homo sapiens gene names (unchecked): GRN, TNFRSF1A, TNFRSF1B, WNT1, WNT2, WNT2B, WNT3, WNT3A, WNT4, WNT6, WNT7A, WNT7B, WNT8A, WNT8B, WNT9A, WNT9B, WNT10A, WNT10B, WNT11, WNT16, WNT5A, WNT5B, IGF1R, C1QA, C1QB, CEBPA, AKT1, AKT2, AKT3, MTOR, GSK3A, GSK3B, RPS6KB1, RPS6KB2, MRC1, MERTK

Caption: The multifaceted role of Progranulin (PGRN) in various cardiac pathologies. This diagram illustrates how PGRN is involved in different cardiac conditions, including myocardial infarction and ischemia-reperfusion injury, sepsis-induced cardiomyopathy, and cardiac aging and hypertrophy. The figure depicts various cell types involved in these processes, such as cardiomyocytes, fibroblasts, macrophages, and neutrophils. Key molecular interactions are shown, including PGRN binding to receptors like SORT1, TNFR1, and TNFR2, and its influence on other molecules, like C1q and components of the Wnt pathway. The diagram outlines several intracellular signaling cascades affected by PGRN, such as the activation of the PI3K/Akt and mTOR pathways and the inhibition of the Wnt/β-catenin and NF-kappa B pathways, which collectively modulate inflammation, fibrosis, apoptosis, and cellular homeostasis. Additionally, the regulation of the PGRN promoter by the IGF-1 receptor is indicated. These mechanisms collectively underscore PGRN’s protective and modulatory effects in the context of diverse cardiac diseases
Paper: Progranulin’s Protective Mechanisms and Therapeutic Potential in Cardiovascular Disease. Gan Qiao, et al. Cells. 2025 Jun;14(11). PMC12153738, F2
Pathway figure: Multifaceted role of Progranulin (PGRN) in various cardiac pathologies
